Eriodictyol ameliorates cognitive dysfunction in APP/PS1 mice by inhibiting ferroptosis via vitamin D receptor-mediated Nrf2 activation
Eriodictyol ameliorates cognitive dysfunction in APP/PS1 mice by inhibiting ferroptosis via vitamin D receptor-mediated Nrf2 activation. Lin Li, et al. Mol Med. 2022;28:11. PMC8800262, F9

The mechanism by which eriodictyol inhibits AD. Eriodictyol alleviated cognitive injury by preventing neuronal ferroptosis, and its mechanism may be associated with VDR-mediated activation of Nrf2/HO-1 signaling. Eriodictyol up-regulated VDR expression and then activated the Nrf2/HO-1 signaling pathway by promoting the phosphorylation and nuclear translocation of Nrf2, thus regulating the expression of proteins related to ferroptosis

Possible Homo sapiens genes, matched automatically to the figure's text: VDR, CYP27B1, GABPA, NFE2L2, KEAP1, HMOX1
